L-rhamnose metabolism in Salmonella agona (strain SL483)

Class: Carbohydrate metabolism

Member: L-rhamnose mutarotase, gene rhaM (SeAg_B4286), UniProt B5F0M4, EC 5.1.3.32
  alpha-L-rhamnose = beta-L-rhamnose [RHEA:25584]
  Location: Cytoplasm
  Evidence for the pathway: by sequence model
